Alpha-1,3-mannosyltransferase ALG2 (ALG2, YGL065C, UniProt P43636); also called Asparagine-linked glycosylation protein 2, GDP-Man:Man(1)GlcNAc(2)-PP-dolichol mannosyltransferase

Organism: Saccharomyces cerevisiae S288C
EC: 2.4.1.132, 2.4.1.257
Location: Endoplasmic reticulum membrane; Multi-pass membrane protein
General function: Cell wall/membrane/envelope biogenesis
Specific function: Mannosylates Man(2)GlcNAc(2)-dolichol diphosphate and Man(1)GlcNAc(2)-dolichol diphosphate to form Man(3)GlcNAc(2)- dolichol diphosphate

Reactions
Mannosyl-(N-acetylglucosaminyl)2-diphosphodolichol + Guanosine diphosphate mannose => (Mannosyl)2-(N-acetylglucosaminyl)2-diphosphodolichol + Guanosine diphosphate + hydron
(Mannosyl)2-(N-acetylglucosaminyl)2-diphosphodolichol + Guanosine diphosphate mannose => Guanosine diphosphate + hydron + (Mannosyl)3-(N-acetylglucosaminyl)2-diphosphodolichol

Pathways
N-Glycan biosynthesis (PW002501); N-Glycan biosynthesis (ec00510)

Metabolites
Guanosine diphosphate mannose; Guanosine diphosphate; hydron; (Mannosyl)2-(N-acetylglucosaminyl)2-diphosphodolichol; (Mannosyl)3-(N-acetylglucosaminyl)2-diphosphodolichol; Mannosyl-(N-acetylglucosaminyl)2-diphosphodolichol

Gene Ontology
Process: metabolic process; biosynthetic process

References
PMID 16878994, PMID 12684507, PMID 14562106, PMID 9169869, PMID 8400550, PMID 15044395, PMID 9234674, PMID 17287358, PMID 9290212